MNXR116577: RXN-10898.c

Reaction: NADH (MNXM10) + H(+) (MNXM1) + (2R)-3-hydroxy-1-(4-hydroxy-3-methoxyphenyl)-2-(2-methoxyphenoxy)propan-1-one (MNXM7910) = (-)-(alphaS,betaR)-guaiacylglycerol-beta-guaiacyl ether (MNXM13439) + NAD(+) (MNXM8)
Mass and charge balanced.

The same reaction in each source database:
- MetaCyc RXN-10898: (-)-(alphaS,betaR)-guaiacylglycerol-beta-guaiacyl ether + NAD+ => (2R)-3-hydroxy-1-(4-hydroxy-3-methoxyphenyl)-2-(2-methoxyphenoxy)propan-1-one + NADH + H+
- ModelSEED rxn21202 (RXN-10898.c): NAD + (-)-(alphaS,betaR)-GGE = NADH + H+ + (-)-(betaR)-MPHPV
